MNXR201318: reaction in the MetaNetX namespace

Reaction: phenylacetyl-CoA (MNXM1104563) + H(+) (MNXM1) + AMP (MNXM728294) = phenylacetyl-AMP (MNXM1375887) + CoA (MNXM727276)
Mass and charge balanced.
Compounds:
- phenylacetyl-CoA (MNXM1104563; chebi:57390), C29H38N7O17P3S, charge -4, SMILES CC(C)(COP(=O)([O-])OP(=O)([O-])OC[C@H]1O[C@@H](N2C=NC3=C2N=CN=C3N)[C@H](O)[C@@H]1OP(=O)([O-])[O-])[C@@H](O)C(=O)NCCC(=O)NCCSC(=O)CC1=CC=CC=C1
- H(+) (MNXM1; mnx:PROTON), H, charge 1, SMILES [H+]
- AMP (MNXM728294; chebi:456215), C10H12N5O7P, charge -2, SMILES NC1=NC=NC2=C1N=CN2[C@@H]1O[C@H](COP(=O)([O-])[O-])[C@@H](O)[C@H]1O
- phenylacetyl-AMP (MNXM1375887; chebi:188354), C18H19N5O8P, charge -1, SMILES NC1=NC=NC2=C1N=CN2[C@@H]1O[C@H](COP(=O)([O-])OC(=O)CC2=CC=CC=C2)[C@@H](O)[C@H]1O
- CoA (MNXM727276; chebi:57287), C21H32N7O16P3S, charge -4, SMILES CC(C)(COP(=O)([O-])OP(=O)([O-])OC[C@H]1O[C@@H](N2C=NC3=C2N=CN=C3N)[C@H](O)[C@@H]1OP(=O)([O-])[O-])[C@@H](O)C(=O)NCCC(=O)NCCS

The same reaction in each source database:
- Rhea 69731: phenylacetyl-AMP + CoA = phenylacetyl-CoA + AMP + H(+)
